Molecular mechanisms of STAT3 signaling pathway in CRC
Long non-coding RNAs (lncRNAs) in cancer development: new insight from STAT3 signaling pathway to immune evasion. Lie Ma, et al. Clin Exp Med. 2025 Feb 11;25(1). PMC11813976, F2

Molecular mechanisms of STAT3 signaling pathway in CRC. Many tyrosine kinases, including RTKs with intrinsic enzyme activity like VEGFR, catalyze the phosphorylation of STAT3. Non-receptor tyrosine kinases such as Src and abl also aid in the phosphorylation of STAT3 by activating JAKs in combination with cytokine receptors such as the IL6 receptor. Moreover, insufficient upstream regulation in CRC causes STAT3 activation to occur continuously. In colorectal cancer in particular, elevated P-STAT3 levels may be linked to a poor prognosis. Created in https://BioRender.com. CRC, colorectal cancer; RTKs, receptor tyrosine kinases; VEGFR, vascular endothelial growth factor receptor; p-STAT, phosphorylated STAT

Possible Homo sapiens genes, matched automatically to the figure's text: TNF, STAT3, CSF1, EGF, SRC, NLK, MTOR, PTPN9, TP53
